17-phenylprostaglandin F2alpha
Felis catus, Comparative Toxicogenomics Database, MeSH C027042

Effects on cell and tissue processes:
- 17-phenylprostaglandin F2alpha results in increased calcium-mediated signaling, in Cells, Cultured, Iris (PMID 15652534)
